Regulon: T-box(Asp) regulon
Species: Clostridium acetobutylicum ATCC 824
Database: RegPrecise 3
Biological process: Amino acid metabolism
Effector: Asp-tRNA
Regulator family: RF00230
Regulog: T-box(Asp) - Clostridiaceae
Regulator type: RNA regulatory element
Size: 1 genes in 1 operons
Method: comparative genomics reconstruction; positions are relative to the first gene's start codon

Regulated operons:
Operon aspS3
  Element: TATAGATGCGAAGAA... at -331 (score 107.1)
  aspS3 (CAC3564): Aspartyl-tRNA synthetase (EC 6.1.1.12)
